Organism: Arabidopsis thaliana (Mouse-ear cress)

Member: Alanine aminotransferase 1, mitochondrial, gene ALAAT1 (At1g17290), UniProt F4I7I0, EC 2.6.1.2, 2.6.1.-
  L-alanine + 2-oxoglutarate => pyruvate + L-glutamate [RHEA:19453] PMID:17319845
  Cofactors: pyridoxal 5'-phosphate
  Location: Mitochondrion
  Function: Is the major alanine aminotransferase in roots that catalyzes the conversion of alanine to pyruvate (PubMed:17319845). Involved in the rapid conversion of alanine to pyruvate during recovery from low-oxygen stress (PubMed:17319845).
  Evidence for the pathway: curator inference
Member: Alanine aminotransferase 2, mitochondrial, gene ALAAT2 (At1g72330), UniProt Q9LDV4, EC 2.6.1.2, 2.6.1.-
  L-alanine + 2-oxoglutarate = pyruvate + L-glutamate [RHEA:19453]
  Cofactors: pyridoxal 5'-phosphate
  Location: Mitochondrion
Member: Beta carbonic anhydrase 2, chloroplastic, gene BCA2 (At5g14740), UniProt P42737, EC 4.2.1.1
  hydrogencarbonate + H(+) = CO2 + H2O [RHEA:10748]
  Location: [Isoform 1]: Plastid, chloroplast. [Isoform 2]: Cytoplasm, cytosol
Member: Glutamate--glyoxylate aminotransferase 1, gene GGAT1 (At1g23310), UniProt Q9LR30, EC 2.6.1.4, 2.6.1.2, 2.6.1.44, 2.6.1.-
  L-alanine + 2-oxoglutarate = pyruvate + L-glutamate [RHEA:19453] PMID:12529529
  glyoxylate + L-alanine = glycine + pyruvate [RHEA:24248] PMID:12529529
  glycine + 2-oxoglutarate = glyoxylate + L-glutamate [RHEA:14089] PMID:12529529
  Cofactors: pyridoxal 5'-phosphate
  Location: Peroxisome
  Function: Catalyzes the glutamate:glyoxylate (GGT or GGAT), alanine:glyoxylate (AGT), alanine:2-oxoglutarate (AKT) and glutamate:pyruvate (GPT) aminotransferase reactions in peroxisomes. Required for abscisic acid (ABA)- and stress-mediated responses in an H(2)O(2)-dependent manner. Functions as a photorespiratory aminotransferase that modulates amino acid content during photorespiration (GGAT activity); promotes serine, glycine and citrulline metabolism in response to light.
Member: Glutamate--glyoxylate aminotransferase 2, gene GGAT2 (At1g70580), UniProt Q9S7E9, EC 2.6.1.4, 2.6.1.2, 2.6.1.44, 2.6.1.-
  L-alanine + 2-oxoglutarate = pyruvate + L-glutamate [RHEA:19453] PMID:12529529
  glyoxylate + L-alanine = glycine + pyruvate [RHEA:24248] PMID:12529529
  glycine + 2-oxoglutarate = glyoxylate + L-glutamate [RHEA:14089] PMID:12529529
  Cofactors: pyridoxal 5'-phosphate
  Location: Peroxisome

Pathway: C4 acid pathway (photosynthesis) in Arabidopsis thaliana (Mouse-ear cress).
